ndst1b (ZFIN:ZDB-GENE-030131-8022)
Organism: Danio rerio
Type: Gene Ontology causal activity model

Annotated activities:
- ndst1b has heparan sulfate N-sulfotransferase activity [direct assay: PMID 19858418]
- ndst1b acts causally upstream of or within sulfation [mutant phenotype: PMID 19858418]
- ndst1b acts causally upstream of or within vasculogenesis [mutant phenotype: PMID 19858418]